Relations of Homo sapiens NANS in PathBank, through Pathway Commons
The pairs below are inferred automatically from reactions and complexes. Any citations are for those, not for the pair itself.

NANS catalyses a step that follows the step catalysed by PCK1 [PMID 2981716, 8325643, 10749855, 11851336, 13438893, 17211624 and 2 more]; PKLR [PMID 8967971, 10585400, 10749855].
NANS catalyses a step that precedes the step catalysed by PCK1; PKLR.